Reaction: a 2,3,4-saturated fatty acyl CoA (MNXM728069) + O2 (MNXM735438) = a 4-saturated (2E)-enoyl-CoA (MNXM728526) + H2O2 (MNXM732620)
Not balanced or not checked.
Compounds:
- a 2,3,4-saturated fatty acyl CoA (MNXM728069; chebi:71626), C25H37N7O17P3S*, charge -4, SMILES [*]CCCC(=O)SCCNC(=O)CCNC(=O)[C@H](O)C(C)(C)COP(=O)([O-])OP(=O)([O-])OC[C@H]1O[C@@H](N2C=NC3=C2N=CN=C3N)[C@H](O)[C@@H]1OP(=O)([O-])[O-]
- O2 (MNXM735438; chebi:15379), O2, charge 0, SMILES O=O
- a 4-saturated (2E)-enoyl-CoA (MNXM728526; chebi:85097), C25H35N7O17P3S*, charge -4, SMILES [*]C/C=C/C(=O)SCCNC(=O)CCNC(=O)[C@H](O)C(C)(C)COP(=O)([O-])OP(=O)([O-])OC[C@H]1O[C@@H](N2C=NC3=C2N=CN=C3N)[C@H](O)[C@@H]1OP(=O)([O-])[O-]
- H2O2 (MNXM732620; chebi:16240), H2O2, charge 0, SMILES [H]OO[H]

The same reaction in each source database:
- MetaCyc: a 2,3,4-saturated fatty acyl CoA + dioxygen => a (2E)-2-enoyl-CoA + hydrogen peroxide

Names: acyl-CoA oxidase
EC numbers: 1.3.3.6 (acyl-CoA oxidase)
Source identifiers: MetaCyc RXN-11026
MetaNetX MNXR116657
